Thermodynamics of the reactions of aspartate transaminase (EC 2.6.1.1), NIST TECRDB

L-aspartate(aq) + 2-oxoglutarate(aq) = oxaloacetate(aq) + L-glutamate(aq)
  Cohen P.P.; J. Biol. Chem.; 136 585 (1940). Buffer: phosphate.
  - K' 0.25, T 311.15 K, pH 7.4, rating C
L-aspartate(aq) + 2-oxoglutarate(aq) = oxaloacetate(aq) + L-glutamate(aq)
  Nisonoff A.; Barnes F.W. Jr.; Enns T.; J. Biol. Chem.; 204 957 (1953). Method: spectrophotometry. Buffer: phosphate (0.033 mol dm-3).
  - K' 0.13, T 310.65 K, pH 7.4, rating B
L-aspartate(aq) + 2-oxoglutarate(aq) = oxaloacetate(aq) + L-glutamate(aq)
  Krebs H.A.; Biochem. J.; 54 82 (1953). Method: manometry. Buffer: phosphate (0.033 mol dm-3).
  - K' 0.148, T 298.15 K, pH 7.4, rating A
L-aspartate(aq) + 2-oxoglutarate(aq) = oxaloacetate(aq) + L-glutamate(aq)
  Green D.E.; Leloir L.F.; Nocito V.; J. Biol. Chem.; 161 559 (1945). Method: spectrophotometry. Buffer: phosphate (0.05 mol dm-3).
  - K' 0.3, T 311.15 K, pH 7.3, rating C
L-aspartate(aq) + 2-oxoglutarate(aq) = oxaloacetate(aq) + L-glutamate(aq)
  Henson C.P.; Cleland W.W.; Biochemistry; 3 338 (1964). Method: spectrophotometry. Buffer: Tris.
  - K' 0.165, T 310.15 K, pH 7.4, I 0.13 M, rating B
L-aspartate(aq) + 2-oxoglutarate(aq) = oxaloacetate(aq) + L-glutamate(aq)
  Veech R.L.; Eggleston L.V.; Krebs H.A.; Biochem. J.; 115 609 (1969).
  - K' 0.151, T 311.15 K, pH 7, I 0.25 M, rating C
L-aspartate(aq) + 2-oxoglutarate(aq) = oxaloacetate(aq) + L-glutamate(aq)
  Darling S.; Acta Physiol. Scand.; 10 150 (1945). Method: spectrophotometry. Buffer: phosphate (0.2 mol dm-3).
  - K' 0.18, T 298.15 K, pH 7.15, rating C
erythro-3-hydroxyaspartate(aq) + 2-oxoglutarate(aq) = 2-oxo-3-hydroxybutanedioic acid(aq) + L-glutamate(aq)
  Jenkins W.T.; D'Ari L.; J. Biol. Chem.; 241 2845 (1966). Method: spectrophotometry. Buffer: pyrophosphate (0.05 mol dm-3).
  - K' 12, T 303.15 K, pH 7.9, rating C